Organism: Homo sapiens
Source: CollecTRI2
Regulator class: DNA-binding transcription factor
Content: signed links from curated resources and from text mining of abstracts (ExTRI2); counts in brackets are statements of an increase or a decrease

Activated targets (12):
- BGLAP (bone gamma-carboxyglutamate protein): GEREDB; PMID 12082094
- BMPR1B (bone morphogenetic protein receptor type 1B): ExTRI2; PMID 22374147
- ENG (endoglin): ExTRI2; PMID 25393508
- FOXE3 (forkhead box E3): ExTRI2, NTNU Curated (2 up, 0 down); PMID 16162653
- FSHR (follicle stimulating hormone receptor): ExTRI2; PMID 30522699, 30460113
- HAMP (hepcidin antimicrobial peptide): ExTRI2; PMID 31127639, 25393508
- ID2 (inhibitor of DNA binding 2): TFactS; PMID 20674548
- LHCGR (luteinizing hormone/choriogonadotropin receptor): ExTRI2; PMID 30522699
- MSX1 (msh homeobox 1): ExTRI2, NTNU Curated (3 up, 0 down); PMID 16101586
- MYCN (MYCN proto-oncogene, bHLH transcription factor): ExTRI2; PMID 36539767
- PTEN (phosphatase and tensin homolog): ExTRI2 (2 up, 0 down); PMID 26122142
- SNAI1 (snail family transcriptional repressor 1): ExTRI2; PMID 25393508

Repressed targets (9):
- BAMBI (BMP and activin membrane bound inhibitor): ExTRI2; PMID 36435162, 31485673
- BMP4 (bone morphogenetic protein 4): ExTRI2; PMID 33472665
- FSD1 (fibronectin type III and SPRY domain containing 1): ExTRI2 (0 up, 2 down); PMID 35886863
- ID1 (inhibitor of DNA binding 1): ExTRI2, GEREDB (1 up, 1 down); PMID 17579118, 22452883, 31916318, 25393508
- MEF2D (myocyte enhancer factor 2D): ExTRI2; PMID 35886863
- MIR133B (microRNA 133b): ExTRI2 (0 up, 2 down); PMID 35886863
- MYOG (myogenin): ExTRI2; PMID 35886863
- SMAD1 (SMAD family member 1): ExTRI2; PMID 25534700
- SOST (sclerostin): ExTRI2; PMID 21890009

Targets with no sign in the literature, given a positive sign by the database's default rules (3):
- PRRX1 (paired related homeobox 1): ExTRI2; PMID 19419974
- SMAD7 (SMAD family member 7): ExTRI2; PMID 11527422
- TNC (tenascin C): ExTRI2; PMID 19419974

Regulator: SMAD9 (SMAD family member 9)
